sarcosine oxidase gamma subunit (soxG, PA5419)

Organism: Pseudomonas aeruginosa PAO1
Location: Cytoplasmic
General function: sarcosine catabolic process, sarcosine catabolic process
Specific function: protein binding, sarcosine oxidase activity